Pathway figure: Regrowth in MB G and CCAP neurons requires TOR signaling: in the MB, nitric oxide synthase (NOS) inhibits the formation of a stable E75/UNF complex
Paper: A fly's view of neuronal remodeling. Shiri P. Yaniv, et al. Wiley Interdiscip Rev Dev Biol. 2016 Sep-Oct;5(5):618-635. PMC5086085, F7
Candidate Drosophila melanogaster genes, from OCR of the figure and alias matching: CCAP, mb, Nos, nanos, cbt, foxo, tor, mTor, InR, S6k

Caption: Regrowth in MB γ and CCAP neurons requires TOR signaling: in the MB, nitric oxide synthase (NOS) inhibits the formation of a stable E75/UNF complex. Under low nitric oxide conditions, the nuclear receptors E75 and UNF function together to induces regrowth via the TOR and S6K pathway. In CCAP neurons, unknown signals inhibit the transcription factor FOXO and activate the transcription factors Cabut (Cbt). The downregulation of FOXO allows derepression of the insulin/TOR pathway, which, in turn, induces regrowth. Cbt functions via an unknown mechanism. Green indicates common factors in both systems.
